3-O-alpha-D-mannopyranosyl-alpha-D-mannopyranose xylosylphosphotransferase
Rhea reaction RHEA:28262

Enzyme classification: EC 2.7.8.32, 3-O-alpha-D-mannopyranosyl-alpha-D-mannopyranose xylosylphosphotransferase
Equation: 3-alpha-D-mannopyranosyl-alpha-D-mannopyranose + UDP-alpha-D-xylose = 3-O-(6-O-alpha-D-xylosylphospho-alpha-D-mannopyranosyl)-alpha-D-mannopyranose + UMP + H(+)
Left side:
- 3-alpha-D-mannopyranosyl-alpha-D-mannopyranose [α-D-Manp-(1→3)-α-D-Manp]: CHEBI:61663; formula C12H22O11, charge 0; SMILES OC[C@H]1O[C@H](O[C@@H]2[C@H](O)[C@@H](O)O[C@H](CO)[C@H]2O)[C@@H](O)[C@@H](O)[C@@H]1O
- UDP-alpha-D-xylose [UDP-α-D-xylose(2−)]: CHEBI:57632; formula C14H20N2O16P2, charge -2; SMILES O=c1ccn([C@@H]2O[C@H](COP(=O)([O-])OP(=O)([O-])O[C@H]3OC[C@@H](O)[C@H](O)[C@H]3O)[C@@H](O)[C@H]2O)c(=O)[nH]1
Right side:
- 3-O-(6-O-alpha-D-xylosylphospho-alpha-D-mannopyranosyl)-alpha-D-mannopyranose [3-O-(6-O-α-D-xylosylphospho-α-D-mannopyranosyl)-α-D-mannopyranose(1−)]: CHEBI:61665; formula C17H30O18P, charge -1; SMILES O=P([O-])(OC[C@H]1O[C@H](O[C@@H]2[C@H](O)[C@@H](O)O[C@H](CO)[C@H]2O)[C@@H](O)[C@@H](O)[C@@H]1O)O[C@H]1OC[C@@H](O)[C@H](O)[C@H]1O
- UMP [uridine 5'-monophosphate(2−)]: CHEBI:57865; formula C9H11N2O9P, charge -2; SMILES O=c1ccn([C@@H]2O[C@H](COP(=O)([O-])[O-])[C@@H](O)[C@H]2O)c(=O)[nH]1
- H(+) [hydron]: CHEBI:15378; formula H, charge 1; SMILES [H+]
Reaction SMILES (left to right): OC[C@H]1O[C@H](O[C@@H]2[C@H](O)[C@@H](O)O[C@H](CO)[C@H]2O)[C@@H](O)[C@@H](O)[C@@H]1O.O=C1C=CN([C@@H]2O[C@H](COP(=O)([O-])OP(=O)([O-])O[C@H]3OC[C@@H](O)[C@H](O)[C@H]3O)[C@@H](O)[C@H]2O)C(=O)N1>>O=P([O-])(OC[C@H]1O[C@H](O[C@@H]2[C@H](O)[C@@H](O)O[C@H](CO)[C@H]2O)[C@@H](O)[C@@H](O)[C@@H]1O)O[C@H]1OC[C@@H](O)[C@H](O)[C@H]1O.O=C1C=CN([C@@H]2O[C@H](COP(=O)([O-])[O-])[C@@H](O)[C@H]2O)C(=O)N1.[H+]
Status: approved, chemically balanced.
Cross-references: KEGG R09642; MetaCyc RXN-11812

Enzymes curated in Swiss-Prot (4 proteins, 4 organisms):
- Cryptococcus neoformans (Filobasidiella neoformans): XPT1, 3-O-alpha-D-mannopyranosyl-alpha-D-mannopyranose xylosylphosphotransferase (D0U690; experimental; PMID:19864415)
- Cryptococcus deneoformans (strain B-3501A) (Cryptococcus neoformans var. neoformans serotype D): XPT1, 3-O-alpha-D-mannopyranosyl-alpha-D-mannopyranose xylosylphosphotransferase (F5HID8)
- Cryptococcus deneoformans (strain JEC21 / ATCC MYA-565) (Cryptococcus neoformans var. neoformans serotype D): XPT1, 3-O-alpha-D-mannopyranosyl-alpha-D-mannopyranose xylosylphosphotransferase (Q5KA65)
- Cryptococcus gattii serotype B (strain WM276 / ATCC MYA-4071) (Filobasidiella gattii) (Cryptococcus bacillisporus): XPT1, 3-O-alpha-D-mannopyranosyl-alpha-D-mannopyranose xylosylphosphotransferase (E6RCE9)

Literature: PMID:19864415
